# Rindopepimut (USAN)
KEGG drug D09660

Efficacy:
* Antineoplastic

Targets:
* EGFR

Pathways of the targets:
* MAPK signaling pathway (hsa04010)
* ErbB signaling pathway (hsa04012)
* Pathways in cancer (hsa05200)

Classification:
* Target-based classification of drugs > Protein kinases > Receptor tyrosine kinases (RTK) > EGFR family > EGFR

Comment:
* tumor-specific peptide vaccine
* Immunotherapy for glioblastoma multiforme and potentially other tumor types

Cross-references:
* CAS: 946156-74-7
* PubChem: 124490400
